L-rhamnose degradation in Salmonella arizonae (strain ATCC BAA-731 / CDC346-86 / RSK2980)

Class: Carbohydrate degradation

Sub-pathway: glycerone phosphate from L-rhamnose
Step 1 of 3: L-rhamnose isomerase, gene rhaA (SARI_03601), UniProt A9MI67, EC 5.3.1.14
  L-rhamnopyranose = L-rhamnulose [RHEA:23160]
  Cofactors: Mn(2+)
  Location: Cytoplasm
  Evidence for the pathway: by sequence model
